Glycerophospholipid metabolism in Desulfitobacterium hafniense (strain Y51)

Class: Membrane lipid metabolism

Member: Glycerol-3-phosphate dehydrogenase [NAD(P)+], gene gpsA (DSY2249), UniProt Q24VA4, EC 1.1.1.94
  dihydroxyacetone phosphate + NADH + H(+) => sn-glycerol 3-phosphate + NAD(+) [RHEA:11092]
  dihydroxyacetone phosphate + NADPH + H(+) => sn-glycerol 3-phosphate + NADP(+) [RHEA:11096]
  Location: Cytoplasm
  Evidence for the pathway: by sequence model
